Relations of Homo sapiens CHAC2 in HumanCyc, through Pathway Commons
Pathway Commons derived these pairs by rule from the database's reactions. Any PMIDs belong to those reactions, and may not test the pair.

CHAC2 catalyses a step that follows the step catalysed by ESD [PMID 4436331, 27913623]; ETHE1 [PMID 19136963, 23144459, 27913623]; GSR [PMID 923580, 947404, 1569062, 4448168, 14086726, 19109178 and 2 more]; GSS [PMID 7646467, 10369661, 19109178, 25931127, 27913623]; HAGH [PMID 27913623]; N6AMT1 [PMID 21193388, 27913623]; TRMT112 [PMID 21193388, 27913623]; TST [PMID 25225291, 27913623].
CHAC2 catalyses a step that precedes the step catalysed by CNDP2 [PMID 12473676, 19109178, 19346245, 25931127, 27913623]; OPLAH [PMID 9516961, 19109178, 21651516, 23430506, 25931127, 27913623].
CHAC2 controls consumption of glutathionate(1-) [PMID 19109178, 25931127, 27913623].
CHAC2 controls production of 5-oxo-L-prolinate [PMID 19109178, 25931127, 27913623]; L-cysteinylglycine zwitterion [PMID 19109178, 25931127, 27913623].